N-oleoylglycine
Mus musculus, Comparative Toxicogenomics Database, MeSH C516666

Effects on cell and tissue processes:
- [Diquat affects fatty acid metabolic process] which results in increased abundance of N-oleoylglycine, in Kidney (PMID 36851058)
- [Cannabidiol affects glycine metabolic process] which results in increased abundance of N-oleoylglycine, in Eye (PMID 30550613)
- [[Cannabidiol affects lipid metabolic process] which affects glycine metabolic process] which results in increased abundance of N-oleoylglycine, in Eye (PMID 30550613)
- [Cannabidiol affects lipid metabolic process] which results in increased abundance of N-oleoylglycine, in Eye (PMID 30550613)
- [Dronabinol affects lipid metabolic process] which results in increased abundance of N-oleoylglycine, in Hypothalamus (PMID 29408467)
